A mathematical model

Compartments: bioreactor (size 1)

Species
- glucose: symbol Glcxt; initial 10.8
- acetate: symbol Ac; initial 0.4
- oxygen: symbol O2; initial 0.21
- biomass: symbol X; initial 0.001
- S_dummy: initial 0

Reactions
1. vGlcxt dummy: (nothing) => S_dummy
2. vO2 dummy: (nothing) => S_dummy
3. vAc dummy: (nothing) => S_dummy
4. vX dummy: (nothing) => S_dummy

Rules and equations
- vGlcxt = 1 * dummy_vGlcxt
- vAc = 1 * dummy_vAc
- vO2 = 1 * dummy_vO2
- vX = 1 * dummy_vX

Parameters
ub_vGlcxt (ub vGlcxt) = 10 10^-3 mole 3600*second^-1 gram^-1

This is Top level model (SBML model, repository matthiaskoenig/sbmlutils).



Diauxic Growth Model
Description
Dynamic Flux Balance Analysis of Diauxic Growth in Escherichia coli
The key variables in the mathematical model of the metabolic network are the glucose concentration (Glcxt), the acetate concentration (Ac), the biomass concentration (X), and the oxygen concentration (O2) in the gas phase.
This file has been produced by Matthias Koenig.
Copyright © 2017 Matthias Koenig
Redistribution and use of any part of this model, with or without modification, are permitted provided that the following conditions are met:
Redistributions of this SBML file must retain the above copyright notice, this list of conditions and the following disclaimer.
Redistributions in a different form must reproduce the above copyright notice, this list of conditions and the following disclaimer in the documentation and/or other materials provided with the distribution.